Pathway figure: Activation of specific target genes by TGFB and Wnt pathways
Paper: Association of Smads with lymphoid enhancer binding factor 1/T cell-specific factor mediates cooperative signaling by the transforming growth factor-β and Wnt pathways. Etienne Labbé, et al. Proc Natl Acad Sci U S A. 2000 Jul 18;97(15):8358-8363. PMC26952, Figure 7
Automatic matches of the figure's words to Homo sapiens gene names (unchecked): SMAD4, LEF1, SMAD3

Caption: A model for activation of specific target genes by TGFβ and Wnt pathways. Promoters with SBEs adjacent to the LEF1/TCF-binding sites can be activated by the TGFβ pathway in the absence of β-catenin (A), by Wnt signaling alone (B), or synergistically in the presence of both TGFβ and Wnt signals (C).
